Organism: Arabidopsis thaliana
Source: PlantGSEA

Genes (22):
- HB-12 (homeobox 12)
- SNRK2.2 (SNF1-related protein kinase 2.2)
- RCI3 (Peroxidase superfamily protein)
- ALDH7B4 (aldehyde dehydrogenase 7B4)
- LTI65 (CAP160 protein)
- CORI3 (Tyrosine transaminase family protein)
- RD19 (Papain family cysteine protease)
- LTI78 (low-temperature-responsive protein 78 (LTI78) / desiccation-responsive protein 29A (RD29A))
- AT4G30650 (Low temperature and salt responsive protein family)
- ALDH12A1 (aldehyde dehydrogenase 12A1)
- MYB47 (myb domain protein 47)
- ABI5 (Basic-leucine zipper (bZIP) transcription factor family protein)
- RCI2A (Low temperature and salt responsive protein family)
- AT4G30660 (Low temperature and salt responsive protein family)
- HVA22E (HVA22 homologue E)
- P5CS1 (delta1-pyrroline-5-carboxylate synthase 1)
- AT2G24040 (Low temperature and salt responsive protein family)
- DELTA-OAT (ornithine-delta-aminotransferase)
- VSP2 (vegetative storage protein 2)
- RD22 (BURP domain-containing protein)
- ERD7 (Senescence/dehydration-associated protein-like protein)
- PAP1 (production of anthocyanin pigment 1)

Set: LILDBALLE_GO_SALT-STRESS_HMGB1_DN
Down-regulated genes of the GO category response-to-salt-stress  in hmgb1 (Table S1 PubmedID:18822296)
Collection: Literature
